Pathway: terpenoid biosynthesis
Organism: Euphorbia lathyris (Caper spurge)

Class: Secondary metabolite biosynthesis

Member: Short chain aldehyde dehydrogenase 1, gene ADH1, UniProt A0A165U5V5, EC 1.1.1.1, 1.1.1.-
  4,5,8-trihydroxycasbene + 2 NAD(+) => jolkinol C + 2 NADH + 2 H(+) [RHEA:65600] PMID:27506796
  a secondary alcohol + NAD(+) = a ketone + NADH + H(+) [RHEA:10740]
  a primary alcohol + NAD(+) = an aldehyde + NADH + H(+) [RHEA:10736]
  Function: Involved in the biosynthesis of macrocyclic lathyrane type diterpenoids (also called Euphorbia factors) natural products, including the cyclization route from casbene to jolkinol C, a precursor for ingenol mebutate that is used to treat actinic keratosis, a precancerous skin condition (PubMed:27506796). Catalyzes the conversion of 4,5,8-trihydroxycasbene into jolkinol C in presence of NAD (PubMed:27506796). Also mediates the formation of casbene dione derivative and 4-ketocasbene from 4-hydroxy-8-ketocasbene and 4-hydroxycasbene, respectively (PubMed:27506796). Together with CYP71D445, triggers the biosynthesis of 8-ketocasbene from 8-hydroxycasbene (PubMed:27506796).
  Evidence for the pathway: experimental (PMID:27506796)
Member: Cytochrome P450 71D445, gene CYP71D445, UniProt A0A165U5Z9, EC 1.14.14.-
  (-)-casbene + reduced [NADPH--hemoprotein reductase] + O2 => 8-hydroxycasbene + oxidized [NADPH--hemoprotein reductase] + H2O + H(+) [RHEA:65584] PMID:27506796
  4-hydroxycasbene + reduced [NADPH--hemoprotein reductase] + O2 => 4,8-dihydroxycasbene + oxidized [NADPH--hemoprotein reductase] + H2O + H(+) [RHEA:65596] PMID:27506796
  4,8-dihydroxycasbene + reduced [NADPH--hemoprotein reductase] + O2 => 4,5,8-trihydroxycasbene + oxidized [NADPH--hemoprotein reductase] + H2O + H(+) [RHEA:67032] PMID:27506796
  Cofactors: heme
  Location: Membrane; Single-pass type II membrane protein
  Function: Involved in the biosynthesis of macrocyclic lathyrane type diterpenoids (also called Euphorbia factors) natural products, including the cyclization route from casbene to jolkinol C, a precursor for ingenol mebutate that is used to treat actinic keratosis, a precancerous skin condition (PubMed:27506796). Catalyzes the hydroxylation of (-)-casbene and 4-hydroxycasbene to produce 8-hydroxycasbene and 4,8-dihydroxycasbene, respectively (PubMed:27506796). Also mediates the formation of 4-hydroxy-8-ketocasbene from 4,8-dihydroxycasbene (PubMed:27506796). Together with ADH1, triggers the biosynthesis of 8-ketocasbene from 8-hydroxycasbene (PubMed:27506796).
  Evidence for the pathway: experimental (PMID:27506796)
Member: Cytochrome P450 726A27, gene CYP726A27, UniProt A0A161GJD5, EC 1.14.14.-
  (-)-casbene + reduced [NADPH--hemoprotein reductase] + O2 => 4-hydroxycasbene + oxidized [NADPH--hemoprotein reductase] + H2O + H(+) [RHEA:65588] PMID:27506796
  8-hydroxycasbene + reduced [NADPH--hemoprotein reductase] + O2 => 4,8-dihydroxycasbene + oxidized [NADPH--hemoprotein reductase] + H2O + H(+) [RHEA:65592] PMID:27506796
  4,8-dihydroxycasbene + reduced [NADPH--hemoprotein reductase] + O2 => 4,5,8-trihydroxycasbene + oxidized [NADPH--hemoprotein reductase] + H2O + H(+) [RHEA:67032] PMID:27506796
  Cofactors: heme
  Location: Membrane; Single-pass type II membrane protein
  Function: Involved in the biosynthesis of macrocyclic lathyrane type diterpenoids (also called Euphorbia factors) natural products, including the cyclization route from casbene to jolkinol C, a precursor for ingenol mebutate that is used to treat actinic keratosis, a precancerous skin condition (PubMed:27506796). Catalyzes the hydroxylation of (-)-casbene and 8-hydroxycasbene to produce 4-hydroxycasbene and 4,8-dihydroxycasbene, respectively (PubMed:27506796).
  Evidence for the pathway: experimental (PMID:27506796)
